Reaction: CO2 + Malonate-Decarboxylases-Acetyl-Form = 2 H(+) + a malonyl-[holo malonate decarboxylase acyl-carrier protein]
Mass and charge balanced.
Compounds:
- CO2 (MNXM13; chebi:16526), CO2, charge 0, SMILES O=C=O
- Malonate-Decarboxylases-Acetyl-Form (MNXM730567; seedM:cpd27487), C31H47N8O22P3S*2, charge -2, SMILES [*][NH2+][C@@H](COP(=O)([O-])OC[C@H]1O[C@H](O[C@@H]2[C@H](O)[C@@H](COP(=O)([O-])OP(=O)([O-])OCC(C)(C)[C@@H](O)C(=O)NCCC(=O)NCCSC(C)=O)O[C@H]2N2C=NC3=C(N)N=CN=C32)[C@H](O)[C@@H]1O)C([*])=O
- H(+) (MNXM1; mnx:PROTON), H, charge 1, SMILES [H+]
- a malonyl-[holo malonate decarboxylase acyl-carrier protein] (MNXM7505; metacycM:Malonate-Decarboxylases-Malonyl-Form), C32H45N8O24P3S*2, charge -4, SMILES [*]N[C@@H](COP(=O)([O-])OC[C@H]1O[C@H](O[C@@H]2[C@H](O)[C@@H](COP(=O)([O-])OP(=O)([O-])OCC(C)(C)[C@@H](O)C(=O)NCCC(=O)NCCSC(=O)CC(=O)[O-])O[C@H]2N2C=NC3=C2N=CN=C3N)[C@H](O)[C@@H]1O)C([*])=O

The same reaction in each source database:
- ModelSEED: H+ + Malonate-Decarboxylases-Malonyl-Form = CO2 + Malonate-Decarboxylases-Acetyl-Form

Names: malonyl-S-ACP decarboxylase; MdcD,E; MdcD/MdcE; RXN-9730.c; malonyl-S-acyl-carrier protein decarboxylase; malonyl-[acyl-carrier-protein] carboxy-lyase; malonyl-[malonate decarboxylase] decarboxylase
EC numbers: 4.1.1.87 (malonyl-[malonate decarboxylase] decarboxylase)
Source identifiers: ModelSEED rxn25793
MetaNetX MNXR177558
